STAT3 and Its Targeting Inhibitors in Oral Squamous Cell Carcinoma
STAT3 and Its Targeting Inhibitors in Oral Squamous Cell Carcinoma. Mingjing Jiang, et al. Cells. 2022 Oct;11(19):3131. PMC9563058, F2

Inhibiting STAT3 signaling at multiple levels for OSCC treatment. Currently, the majority of STAT3 inhibitors have been developed to target different sites in the STAT3 pathway: (1) targeting the upstream regulators of STAT3 [,], (2) binding to the SH2 domain of STAT3 and inhibiting its activation [], (3) inhibiting STAT3 phosphorylation [], (4) nuclear-targeted siRNA delivery for STAT3 gene silencing [,], (5) regulating downstream targets of STAT3 [,,]. Reproduced/adopted in modified form from [].

Text mining of the figure suggests these Mus musculus genes: Stat3, Sh2, Src
